Sulfur metabolism in Saccharomyces cerevisiae S288C
Subsystem of yeast-GEM, a genome-scale metabolic model of Saccharomyces cerevisiae S288C, version 9.1.1. It holds 15 reactions and 14 genes.

1. thiosulfate:cyanide sulfurtranserase, EC 2.8.1.1, 2.8.1.-
   hydrogen cyanide + thiosulfate ⇌ 2 H+ + sulphite + thiocyanate  (mitochondrion)
   Genes: TUM1 or RDL1 or RDL2
   Note: added after new annotation (PR #142) | MetaNetX ID curated (PR #220) | model.S(606,3687) curated (PR #222)

2. hypotaurine:NAD+ oxidoreductase, EC 1.8.1.3
   H2O + NAD + hypotaurine → H+ + NADH + taurine  (cytoplasm)
   Note: added after the Biolog update (PR #149); rhea:17385;cysteamine S-phosphate_P Source

3. taurine dioxygenase, EC 1.14.11.-
   2-oxoglutarate + oxygen + taurine → aminoacetaldehyde + CO2 + H+ + succinate + sulphite  (cytoplasm)
   Genes: JLP1
   Evidence: PMID 10482536

4. sulfite reductase (NADPH2), EC 1.8.1.2
   4 H+ + 3 NADPH + sulphite → 3 H2O + hydrogen sulfide + 3 NADP(+)  (cytoplasm)
   Genes: MET10 and MET5
   Note: model.S(601,786) curated (PR #222)

5. Hydrogen sulfide oxidation
   hydrogen sulfide + 2 oxygen → H+ + sulphate  (cytoplasm)
   Note: added after the Biolog update (PR #149); general sulfur metabolism_S Source

6. sulfate adenylyltransferase, EC 2.7.7.4
   ATP + H+ + sulphate → 5'-adenylyl sulfate + diphosphate  (cytoplasm)
   Genes: MET3
   Evidence: PMID 197388

7. adenylyl-sulfate kinase, EC 2.7.1.25
   5'-adenylyl sulfate + ATP → 3'-phospho-5'-adenylyl sulfate + ADP + H+  (cytoplasm)
   Genes: MET14
   Evidence: PMID 1654509

8. phosphoadenylyl-sulfate reductase (thioredoxin), EC 1.8.4.8
   3'-phospho-5'-adenylyl sulfate + TRX1 → adenosine 3',5'-bismonophosphate + H+ + sulphite + TRX1 disulphide  (cytoplasm)
   Genes: (TRX2 and MET16) or (TRX1 and MET16)
   Evidence: PMID 2203779
   Note: model.S(601,680) curated (PR #222)

9. 3',5'-bisphosphate nucleotidase, EC 3.1.3.7
   adenosine 3',5'-bismonophosphate + H2O → AMP + phosphate  (cytoplasm)
   Genes: MET22
   Evidence: PMID 7809627

10. sulfate adenylyltransferase (ADP), EC 2.7.7.5
   5'-adenylyl sulfate + phosphate → ADP + H+ + sulphate  (cytoplasm)
   Genes: APA1
   Evidence: PMID 2556364

11. trithionate thiosulfohydrolase, EC 3.12.1.1
   H2O + trithionate ⇌ H+ + sulphate + thiosulfate  (cytoplasm)
   Note: Sulfur volatiles curation (PR #296)

12. FMNH2-dependent alkanesulfonate monooxygenase, EC 1.14.14.5
   FMNH2 + oxygen + 2-hydroxyethane-1-sulfonate → FMN + glycolaldehyde + 2 H+ + H2O + sulphite  (cytoplasm)
   Note: added after the Biolog update (PR #149); rhea:29715;2-hydroxyethane-1-sulfonate_S Source | model.S(601,3793) curated (PR #222)

13. L-cysteine hydrogen-sulfide-lyase (deaminating; pyruvate-forming), EC 4.4.1.28
   H2O + L-cysteine ⇌ ammonium + H+ + pyruvate + hydrogen sulfide  (mitochondrion)
   Genes: IRC7
   Note: Sulfur volatiles curation (PR #296)

14. L-cysteine:2-oxoglutarate aminotransferase, EC 2.6.1.1
   2-oxoglutarate + H+ + L-cysteine ⇌ L-glutamate + 3-mercaptopyruvate  (cytoplasm)
   Note: Sulfur volatiles curation (PR #296)

15. 3-mercaptopyruvate sulfurtransferase, EC 2.8.1.2
   TRX1 + 3-mercaptopyruvate → H+ + hydrogen sulfide + pyruvate + TRX1 disulphide  (cytoplasm)
   Genes: TUM1
   Note: Sulfur volatiles curation (PR #296)